Abietadiene (cpd08676) in ModelSEED biochemistry

formula C20H32, charge 0, mass 272.0; SMILES CC(C)C1=CC2=CC[C@H]3C(C)(C)CCC[C@]3(C)[C@H]2CC1; InChIKey BBPXZLJCPUPNGH-CMKODMSKSA-N

Synonyms: (-)-Abietadiene; (-)-abietadiene; (4aS,4bR,10aS)-7-isopropyl-1,1,4a-trimethyl-1,2,3,4,4a,4b,5,6,10,10a-decahydrophenanthrene; 7-isopropyl-1,1,4a-trimethyl-1,2,3,4,4a,4b,5,6,10,10a-decahydrophenanthrene; abieta-7(8),13(14)-diene; abieta-7,13-diene

KEGG C11878; MetaCyc --ABIETADIENE; ChEBI 30232

Formed in:
- Copalyl diphosphate => PPi + Abietadiene (rxn04175, EC 4.2.3.18)
- Copalyl diphosphate => PPi + Abietadiene (rxn39682, EC 4.2.3.18)
Consumed in:
- Abietadiene => Abietol (rxn04224, EC 1.14.13.108)
- Abietadiene + Acceptor <=> dehydroabietadiene + Donor-H2 (rxn24986)
- NADPH + O2 + H+ + Abietadiene => H2O + NADP + Abietol (rxn39688)
- O2 + Abietadiene + Reduced flavin <=> H2O + H+ + Abietol + Flavin (rxn47328, EC 1.14.14.144)
- O2 + Abietadiene + reduced [NADPH--hemoprotein reductase] <=> H2O + H+ + Abietol + oxidized [NADPH--hemoprotein reductase] (rxn49751)